MNXR114195: nocardicin-C epimerase

Reaction: isonocardicin C = nocardicin C
Mass and charge balanced.
Compounds:
- isonocardicin C (MNXM58059; chebi:131920), C23H26N4O8, charge 0, SMILES [NH3+][C@@H](C(=O)N[C@H]1CN([C@@H](C(=O)[O-])C2=CC=C(O)C=C2)C1=O)C1=CC=C(OCC[C@H]([NH3+])C(=O)[O-])C=C1
- nocardicin C (MNXM64823; chebi:131948), C23H26N4O8, charge 0, SMILES [NH3+][C@@H](C(=O)N[C@H]1CN([C@@H](C(=O)[O-])C2=CC=C(O)C=C2)C1=O)C1=CC=C(OCC[C@@H]([NH3+])C(=O)[O-])C=C1
EC numbers: 5.1.1.14 (nocardicin-A epimerase)

The same reaction in each source database:
- KEGG R10883 (nocardicin-C epimerase): Isonocardicin C <=> Nocardicin C
- MetaCyc RXN-17843: isonocardicin C => nocardicin C
- Rhea 42132: isonocardicin C = nocardicin C
- ModelSEED rxn42535: Isonocardicin C = Nocardicin C
